Curated chemical-gene interactions, Comparative Toxicogenomics Database
Organism: Rattus norvegicus

The compound metabolite results in decreased activity of protein:
- Ugt1a1, UGT1A6 (PMID 15921999)

The compound results in decreased activity of protein:
- Faah (PMID 37245739)

Interactions in context:
- the compound affects the localization of and affects the activity of ABCB11 protein (PMID 15763547)
- the compound inhibits the reaction [Carbon Tetrachloride results in increased expression of ACACA mRNA] (PMID 31918260)
- the compound inhibits the reaction [ferric ammonium citrate results in increased expression of ACP5 protein] (PMID 36087815)
- the compound inhibits the reaction [[Zidovudine co-treated with Isoniazid] results in increased expression of AGPAT3 mRNA] (PMID 28619387)
- the compound inhibits the reaction [[Zidovudine co-treated with Isoniazid] results in decreased expression of APOA5 mRNA] (PMID 28619387)
- the compound inhibits the reaction [[Isoniazid co-treated with Zidovudine] results in increased activity of ASL protein] (PMID 28619387)
- the compound inhibits the reaction [Fluorouracil results in increased expression of CASP3 protein] (PMID 37335224)
- the compound inhibits the reaction [Arsenic results in decreased activity of CAT protein] (PMID 22229868)
- the compound inhibits the reaction [Fluorouracil results in decreased expression of CAT protein] (PMID 37335224)
- the compound inhibits the reaction [[lead acetate results in increased abundance of Lead] which results in decreased activity of CAT protein] (PMID 35752206)
- the compound inhibits the reaction [Zidovudine results in decreased activity of CAT protein] (PMID 25586000)
- the compound inhibits the reaction [1,2-Dimethylhydrazine results in decreased expression of CDX2 mRNA] (PMID 24740923)
- the compound inhibits the reaction [1,2-Dimethylhydrazine results in decreased expression of CDX2 protein] (PMID 24740923)
- [the compound co-treated with Phosphatidylcholines co-treated with Vitamin E] inhibits the reaction [Dimethylnitrosamine results in increased expression of COL1A1 mRNA] (PMID 16169303)
- the compound inhibits the reaction [Carbon Tetrachloride results in increased expression of CPT1A mRNA] (PMID 31918260)
- the compound inhibits the reaction [[Zidovudine co-treated with Isoniazid] results in decreased expression of CYB5A mRNA] (PMID 28619387)
- the compound inhibits the reaction [sodium arsenite results in increased expression of CYBB] (PMID 24062023)
- the compound results in increased activity of [ESR1 protein binds to ESR2 protein] (PMID 16076518)
- the compound inhibits the reaction [FAAH protein results in increased metabolism of and results in decreased activity of anandamide] (PMID 37245739)
- the compound inhibits the reaction [Arsenic results in decreased activity of G6PD protein] (PMID 22229868)
- the compound inhibits the reaction [Carbon Tetrachloride results in increased secretion of GOT1 protein] (PMID 31918260)
- the compound affects the reaction [Zidovudine affects the activity of GPT protein] (PMID 25586000)
- the compound inhibits the reaction [Carbon Tetrachloride results in increased secretion of GPT protein] (PMID 31918260)
- the compound inhibits the reaction [Isoniazid promotes the reaction [Zidovudine results in increased activity of GPT protein]] (PMID 28619387)
- the compound inhibits the reaction [Arsenic results in decreased activity of GSR protein] (PMID 22229868)
- the compound inhibits the reaction [1,2-Dimethylhydrazine results in decreased expression of GUCY2C mRNA] (PMID 24740923)
- the compound inhibits the reaction [sodium arsenite results in decreased expression of HMOX1] (PMID 24062023)
- the compound inhibits the reaction [sodium arsenite results in increased expression of KEAP1] (PMID 24062023)
- [the compound co-treated with Phosphatidylcholines co-treated with Vitamin E] inhibits the reaction [Dimethylnitrosamine results in increased expression of MMP2 mRNA] (PMID 16169303)
- the compound inhibits the reaction [Fluorouracil results in increased expression of MPO protein] (PMID 37335224)
- the compound inhibits the reaction [[Zidovudine co-treated with Isoniazid] results in decreased expression of NAT2 mRNA] (PMID 28619387)
- the compound inhibits the reaction [sodium arsenite results in decreased expression of NFE2L2] (PMID 24062023)
- the compound inhibits the reaction [sodium arsenite results in increased expression of NOX4] (PMID 24062023)
- the compound inhibits the reaction [[Zidovudine co-treated with Isoniazid] results in decreased expression of POR mRNA] (PMID 28619387)
- the compound inhibits the reaction [Carbon Tetrachloride results in increased expression of PPARA mRNA] (PMID 31918260)
- the compound inhibits the reaction [ferric ammonium citrate results in decreased expression of SOD2 protein] (PMID 36087815)
- the compound inhibits the reaction [Carbon Tetrachloride results in increased expression of SREBF1 mRNA] (PMID 31918260)
- [the compound co-treated with Phosphatidylcholines co-treated with Vitamin E] inhibits the reaction [Dimethylnitrosamine results in increased expression of TGFB1 mRNA] (PMID 16169303)
- [the compound co-treated with Phosphatidylcholines co-treated with Vitamin E] inhibits the reaction [Dimethylnitrosamine results in increased expression of TIMP1 mRNA] (PMID 16169303)
- the compound inhibits the reaction [Fluorouracil results in increased expression of TNF protein] (PMID 37335224)
- the compound inhibits the reaction [[Isoniazid co-treated with Zidovudine] results in increased expression of TNF protein] (PMID 28619387)

Effects on cell and tissue processes:
- the compound inhibits the reaction [Isoniazid promotes the reaction [Zidovudine results in increased alkaline phosphatase activity]], in Serum (PMID 28619387)
- the compound inhibits the reaction [Zidovudine results in increased alkaline phosphatase activity], in Serum (PMID 25586000)
- the compound inhibits the reaction [Zidovudine results in increased argininosuccinate lyase activity], in Serum (PMID 25586000)
- the compound inhibits the reaction [[1,2-diacetylbenzene affects ATP metabolic process] which results in decreased abundance of Adenosine Triphosphate], in Neuroglia, Cells, Cultured (PMID 37981056)
- the compound inhibits the reaction [1,2-Dimethylhydrazine results in increased cell population proliferation], in Colon, Mast Cells (PMID 24740923)
- the compound inhibits the reaction [1,2-diacetylbenzene results in decreased cellular metabolic process], in Neuroglia, Cells, Cultured (PMID 37981056)
- the compound inhibits the reaction [1,2-diacetylbenzene results in decreased cellular metabolic process], in Spinal Cord, Neurons (PMID 37981056)
- the compound inhibits the reaction [1,2-diacetylbenzene results in decreased cellular metabolic process], in Ganglia, Spinal (PMID 37981056)
- the compound affects the reaction [Isoniazid promotes the reaction [Zidovudine results in decreased cholesterol biosynthetic process]], in Adipose Tissue (PMID 28619387)
- the compound affects the reaction [Zidovudine promotes the reaction [Isoniazid results in increased cholesterol biosynthetic process]], in Liver (PMID 28619387)
- the compound inhibits the reaction [[Zidovudine co-treated with Isoniazid] results in increased cholesterol biosynthetic process], in Plasma (PMID 28619387)
- the compound inhibits the reaction [sodium arsenite affects cholesterol homeostasis], in Plasma (PMID 24062023)
- the compound inhibits the reaction [sodium arsenite affects cholesterol homeostasis], in Heart (PMID 24062023)
- the compound inhibits the reaction [[Zidovudine results in increased detection of oxidative stress] which results in increased abundance of Malondialdehyde], in Liver (PMID 25586000)
- the compound inhibits the reaction [[Fluorouracil results in increased DNA modification] which results in increased abundance of 8-Hydroxy-2'-Deoxyguanosine], in Ovary (PMID 37335224)
- the compound inhibits the reaction [sodium arsenite affects fatty acid homeostasis], in Plasma (PMID 24062023)
- the compound inhibits the reaction [sodium arsenite affects fatty acid homeostasis], in Heart (PMID 24062023)
- the compound inhibits the reaction [[[lead acetate results in increased abundance of Lead] which affects glutathione metabolic process] which results in decreased abundance of Glutathione], in Serum (PMID 35752206)
- the compound inhibits the reaction [Carbon Tetrachloride results in increased inflammatory response], in Liver (PMID 31918260)
- the compound inhibits the reaction [[Zidovudine co-treated with Isoniazid] results in increased L-aspartate:2-oxoglutarate aminotransferase activity], in Serum (PMID 28619387)
- the compound inhibits the reaction [Fluorouracil results in increased leukocyte migration involved in inflammatory response], in Ovary (PMID 37335224)
- the compound inhibits the reaction [Zidovudine results in increased leukocyte migration involved in inflammatory response], in Liver (PMID 25586000)
- the compound inhibits the reaction [Isoniazid promotes the reaction [Zidovudine results in decreased lipid biosynthetic process]], in Adipose Tissue (PMID 28619387)
- the compound inhibits the reaction [Isoniazid promotes the reaction [Zidovudine results in increased lipid biosynthetic process]], in Plasma (PMID 28619387)
- the compound inhibits the reaction [[Zidovudine affects lipid biosynthetic process] which results in increased abundance of Fatty Acids, Nonesterified], in Serum (PMID 25586000)
- the compound inhibits the reaction [[Zidovudine affects lipid biosynthetic process] which results in increased abundance of Lipids], in Serum (PMID 25586000)
- the compound inhibits the reaction [[Zidovudine affects lipid biosynthetic process] which results in increased abundance of Triglycerides], in Serum (PMID 25586000)
- the compound inhibits the reaction [[Zidovudine co-treated with Isoniazid] results in increased lipid biosynthetic process], in Liver (PMID 28619387)
- the compound inhibits the reaction [Zidovudine promotes the reaction [Isoniazid results in increased lipid biosynthetic process]], in Plasma (PMID 28619387)
- the compound inhibits the reaction [[[lead acetate results in increased abundance of Lead] which affects lipid catabolic process] which results in increased abundance of Malondialdehyde], in Serum (PMID 35752206)
- the compound inhibits the reaction [Carbon Tetrachloride results in increased lipid droplet formation], in Liver (PMID 31918260)
- the compound inhibits the reaction [[Fluorouracil results in increased lipid oxidation] which results in increased abundance of Malondialdehyde], in Ovary (PMID 37335224)
- the compound inhibits the reaction [Buthionine Sulfoximine results in increased membrane lipid catabolic process], in Hepatocytes (PMID 1682911)
- the compound inhibits the reaction [[[lead acetate results in increased abundance of Lead] which affects nitric oxide metabolic process] which results in increased abundance of Nitric Oxide], in Serum (PMID 35752206)
- the compound inhibits the reaction [Zidovudine inhibits the reaction [Isoniazid results in decreased phospholipid biosynthetic process]], in Liver (PMID 28619387)
- the compound inhibits the reaction [Zidovudine promotes the reaction [Isoniazid results in increased phospholipid biosynthetic process]], in Plasma (PMID 28619387)
- the compound inhibits the reaction [sodium arsenite affects phospholipid homeostasis], in Plasma (PMID 24062023)
- the compound inhibits the reaction [sodium arsenite affects phospholipid homeostasis], in Heart (PMID 24062023)
- the compound inhibits the reaction [ferric ammonium citrate results in decreased positive regulation of bone trabecula formation], in Femur Neck (PMID 36087815)
- the compound inhibits the reaction [[Carbon Tetrachloride affects regulation of cholesterol metabolic process] which results in increased abundance of Cholesterol], in Serum (PMID 31918260)
- the compound inhibits the reaction [[Carbon Tetrachloride affects regulation of cholesterol metabolic process] which results in increased abundance of Cholesterol, HDL], in Serum (PMID 31918260)
- the compound inhibits the reaction [[Carbon Tetrachloride affects regulation of cholesterol metabolic process] which results in increased abundance of Cholesterol, LDL], in Serum (PMID 31918260)
- the compound inhibits the reaction [[Carbon Tetrachloride affects regulation of triglyceride metabolic process] which results in increased abundance of Triglycerides], in Serum (PMID 31918260)
- the compound inhibits the reaction [sodium arsenite affects response to oxidative stress] (PMID 24062023)
- the compound inhibits the reaction [[lead acetate results in increased abundance of Lead] which results in decreased superoxide dismutase activity], in Serum (PMID 35752206)
- the compound affects the reaction [Isoniazid promotes the reaction [Zidovudine results in decreased triglyceride biosynthetic process]], in Adipose Tissue (PMID 28619387)
- the compound affects the reaction [Zidovudine promotes the reaction [Isoniazid results in increased triglyceride biosynthetic process]], in Liver (PMID 28619387)
- the compound inhibits the reaction [Zidovudine promotes the reaction [Isoniazid results in increased triglyceride biosynthetic process]], in Plasma (PMID 28619387)
- the compound inhibits the reaction [sodium arsenite affects triglyceride homeostasis], in Plasma (PMID 24062023)
- the compound inhibits the reaction [sodium arsenite affects triglyceride homeostasis], in Heart (PMID 24062023)

Compound: Silybin (MeSH D000077385)
